Organism: Homo sapiens
Category: Drug Action

Compounds and other labels in the diagram
Cefadroxil

Pathway: Cefadroxil Drug Metabolism Action Pathway (PW145228)